Ortholog: ATP-dependent RNA helicase ISE2
KEGG ortholog K26077
Symbol: ISE2, EMB25
EC: 5.6.2.6

Functional classification:
* KEGG Orthology (KO) > Brite Hierarchies > Protein families: genetic information processing > Spliceosome
* Enzymes > 5. Isomerases > 5.6  Isomerases altering macromolecular conformation > 5.6.2  Enzymes altering nucleic acid conformation > 5.6.2.6  RNA 3'-5' helicase
* Spliceosome > Other splicing related proteins > Spliceosome associated proteins (SAPs) > RNA helicase-like proteins

Genes in model organisms:
* Arabidopsis thaliana (thale cress): EMB25
* Oryza sativa japonica (Japanese rice): 4330670

Cross-references:
* GO: 0034458

References:
* McElver J et al. Insertional mutagenesis of genes required for seed development in Arabidopsis thaliana. Genetics 159:1751-63 (2001) doi:10.1093/genetics/159.4.1751
